Regulator: 873837-23-1
Type: chemical
Organism: Homo sapiens
Identifier: CID:46930994

Targets:
- 873837-23-1 (chemical) down-regulates EGFR by chemical inhibition. Other
- 873837-23-1 (chemical) down-regulates ERBB2 by chemical inhibition. Other